The Inclusion Membrane Protein (IncA) Family (TC 9.B.159)

Transporter Classification Database family. Class 9: Incompletely Characterized Transport Systems; subclass 9.B: Putative transport proteins.

The IncA family includes several proteins that are secreted via Type III Secretion Systems (TC# 3.A.6) in chlamydial species. No member of this family has been identified with certainty outside of the Chlamydiae. The proteins enterred into TCDB as IncA proteins usually have a 2 or 4 TMS topology but are in general not demonstrably homologous using TC BLAST. They are very divergent in sequence, but they all belong to the IncA family of Pfam. They may be related to mitochodrial Ca2+ uniporters and prokaryotic Mg2+ channels (TC# 1.A.77), and consequently, these IncA homologues may function as divalent cation channels (Lee et al. 2014). The N-terminal regions appear to be more similar than the remaining parts of the protein. 9.B.159.2.3 retrieves members of 7 sub-families including its own.

Inc proteins may assemble in the membrane of the inclusion (which separates the bacteria from the host cell cytoplasm) to form specific multi-molecular complexes (Gauliard et al. 2015). IncA plays a critical role in both protecting the inclusion from lysosomal fusion and inducing the homotypic fusion of inclusions. Within IncA are two regions homologous to eukaryotic SNARE (soluble N-ethylmaleimide-sensitive factor attachment receptor) domains referred to as SNARE-like domain 1 (SLD1) and SNARE-like domain 2 (SLD2). The functional core of IncA retains the ability to both inhibit SNARE-mediated fusion and promote the homotypic fusion of Chlamydia inclusions.This core region of 2 TMS proteins is composed almost entirely of α-helices and assembles into stable homodimers in solution (Ronzone et al. 2014).

Many intracellular bacteria, including Chlamydia, establish a parasitic membrane-bound organelle inside the host cell that is essential for the bacteria's survival. Chlamydia trachomatis forms inclusions that are decorated with poorly characterized membrane proteins known as Incs. The prototypical Inc, called IncA, enhances Chlamydia pathogenicity by promoting the homotypic fusion of inclusions and shares structural and functional similarity to eukaryotic SNAREs. Cingolani et al. 2019 presented the atomic structure of the cytoplasmic domain of IncA, which reveals a non-canonical four-helix bundle. Structure-based mutagenesis, molecular dynamics simulation, and functional cellular assays identified an intramolecular clamp that is essential for IncA-mediated homotypic membrane fusion during infection. Solithromycin (Sol) impedes homotypic fusion of Chlamydia-containing vacuoles and reduces secretion of the type III secretion (T3S) effector IncA (Gao et al. 2018).

VAMP3 and VAMP4 are eukaryotic SNARE proteins that mediate membrane fusion and are recruited to the inclusion to facilitate inclusion expansion (Bui et al. 2020). VAMPs 3 and 4 are probably recruited by Incs. In chlamydia-infected cells, five Incs temporally and transiently interact with VAMP3. Loss of incA or ct813 expression altered VAMP3 localization to the inclusion. Thus, these transient interactions likely contribute to the chlamydial developmental cycle (Bui et al. 2020).